COL13A1 (Homo sapiens): relations recorded in Comparative Toxicogenomics Database
Gene-to-gene relations here were derived automatically, often by joining two papers through a shared chemical. They need not mean that one gene acts on the other.

COL13A1 has its expression controlled by NOG [PMID 27188386]; TGFB1 [PMID 30165855]; TP53 [PMID 30381462].
COL13A1 is affected by 17beta-estradiol [PMID 20660070, 30165855]; 2,3,7,8-tetrachlorodibenzodioxine [PMID 16120747, 20106945, 21570461, 31887333]; 5-aza-2'-deoxycytidine [PMID 23300844]; Aflatoxin B2 alpha [PMID 30157460]; BKM120 [PMID 36139627]; S-(1,2-dichlorovinyl)-L-cysteine [PMID 35811015]; aflatoxin B1 [PMID 30157460]; aldehyde [PMID 25014914]; all-trans-retinoic acid [PMID 16604517, 23724009, 23830798]; benzo[a]pyrene [PMID 20064835, 22316170, 27901495, 30157460]; benzo[e]pyrene [PMID 30157460]; bis(2-ethylhexyl) phthalate [PMID 31163220]; bisphenol A [PMID 25181051, 31601247, 34947998, 36232920]; butanal [PMID 26079696]; calcitriol [PMID 16002434, 26485663]; cisplatin [PMID 19561079, 23300844]; cobalt dichloride [PMID 30381462]; cytarabine [PMID 21198554]; dexamethasone [PMID 25047013]; dimethylarsinous acid [PMID 23487506]; dioxygen [PMID 26516004, 30381462]; dorsomorphin [PMID 27188386]; doxorubicin [PMID 29803840]; entinostat [PMID 26272509, 27188386]; flame retardant [PMID 27219277].
COL13A1 is affected by formaldehyde [PMID 27905399]; fulvestrant [PMID 31601247]; irinotecan [PMID 18927307]; isoflavones [PMID 16365062]; lipopolysaccharide [PMID 35811015]; lithium chloride [PMID 23527032]; methapyrilene [PMID 30157460]; methylmercury chloride [PMID 23179753]; mono(2-ethylhexyl) phthalate [PMID 36695872]; oxaliplatin [PMID 16510598]; paracetamol [PMID 22230336]; pentanal [PMID 26079696]; phenylmercury acetate [PMID 26272509, 27188386]; poly(ethylene glycol) [PMID 24888373]; progesterone [PMID 20660070]; propanal [PMID 26079696]; silicon dioxide [PMID 25895662]; sodium arsenite [PMID 20371982]; sotorasib [PMID 36139627]; sunitinib [PMID 31533062]; temozolomide [PMID 31758290]; tert-butyl hydroperoxide [PMID 15336504]; titanium dioxide [PMID 23825117]; trametinib [PMID 36139627]; trichostatin A [PMID 24935251, 26272509, 27188386].
COL13A1 is affected by valproic acid [PMID 17963808, 23179753, 25192806, 25979313, 26272509, 27188386 and 2 more]; vorinostat [PMID 27188386].
COL13A1 is in a complex with HIF1A; SMARCA4; TP53.